Pathway: 7-cyano-7-deazaguanine biosynthesis
Organism: Bacillus cereus (strain AH187)

Class: Purine metabolism

Member: 7-cyano-7-deazaguanine synthase, gene queC (BCAH187_A1497), UniProt B7HK63, EC 6.3.4.20
  7-carboxy-7-carbaguanine + NH4(+) + 2 ATP => 7-cyano-7-carbaguanine + 2 AMP + 2 diphosphate + 2 H(+) [RHEA:27982]
  7-carboxy-7-carbaguanine + ATP + H(+) => 7-carboxyadenylyl-7-carbaguanine + diphosphate [RHEA:85175]
  7-carboxyadenylyl-7-carbaguanine + NH4(+) => 7-amido-7-carbaguanine + AMP + 2 H(+) [RHEA:85179]
  7-amido-7-carbaguanine + ATP => 7-iminomethyladenylyl-7-carbaguanine + diphosphate [RHEA:85183]
  7-iminomethyladenylyl-7-carbaguanine => 7-cyano-7-carbaguanine + AMP + H(+) [RHEA:85187]
  Cofactors: Zn(2+)
  Evidence for the pathway: by sequence model
